Reaction: 1,2-Diacyl-sn-glycerol(16:1(9Z)/20:5(5Z,8Z,11Z,14Z,17Z)) (MNXM1091529) + Phosphatidylcholine(18:2(9Z,12Z)/20:5(5Z,8Z,11Z,14Z,17Z)) (MNXM1093789) = 1-18:2(9Z,12Z)-2-lysophosphatidylcholine (MNXM1091653) + Triacylglycerol (16:1(9Z)/20:5(5Z,8Z,11Z,14Z,17Z)/20:5(5Z,8Z,11Z,14Z,17Z)) (MNXM1094210)
Not balanced or not checked.
Compounds:
- 1,2-Diacyl-sn-glycerol(16:1(9Z)/20:5(5Z,8Z,11Z,14Z,17Z)) (MNXM1091529; biggM:12dgr1619Z205n3)
- Phosphatidylcholine(18:2(9Z,12Z)/20:5(5Z,8Z,11Z,14Z,17Z)) (MNXM1093789; biggM:pc182n6205n3)
- 1-18:2(9Z,12Z)-2-lysophosphatidylcholine (MNXM1091653; biggM:1agpc182)
- Triacylglycerol (16:1(9Z)/20:5(5Z,8Z,11Z,14Z,17Z)/20:5(5Z,8Z,11Z,14Z,17Z)) (MNXM1094210; biggM:tag1619Z205n3205n3)

The same reaction in each source database:
- BiGG: 1-18:2(9Z,12Z)-2-lysophosphatidylcholine + Triacylglycerol (16:1(9Z)/20:5(5Z,8Z,11Z,14Z,17Z)/20:5(5Z,8Z,11Z,14Z,17Z)) = 1,2-Diacyl-sn-glycerol(16:1(9Z)/20:5(5Z,8Z,11Z,14Z,17Z)) + Phosphatidylcholine(18:2(9Z,12Z)/20:5(5Z,8Z,11Z,14Z,17Z))

Names: Phospholipid: diacylglycerol acyltransferase (16:1(9Z)/20:5(5Z,8Z,11Z,14Z,17Z)/20:5(5Z,8Z,11Z,14Z,17Z))

Source identifiers: BiGG PLDAGAT_HDE_EPA_EPA_PC_8_c
MetaNetX MNXR161267
